α2A-adrenoceptor
Class: G protein-coupled receptor
Family: Adrenoceptors
Genes: human ADRA2A; mouse Adra2a; rat Adra2a

Ligands:
Endogenous: (-)-adrenaline (agonist, full agonist; pKi 3.7-7.4; human; PMID 9824686, 9605427, 36101495)
Endogenous: (-)-noradrenaline (agonist, full agonist; pKi 3.6-7.4; human; PMID 9824686, 9605427, 36101495)
Approved drug: (-)-adrenaline (agonist, full agonist; pIC50 6.5; human; PMID 36101495)
Approved drug: (-)-noradrenaline (agonist, full agonist; pIC50 6.6; human; PMID 36101495)
Approved drug: apomorphine (agonist, partial agonist; pKi 6.9; human; PMID 12388666)
Approved drug: apraclonidine (agonist; pKi 8.5; human; PMID 8784451)
Approved drug: brimonidine (UK14304) (agonist; pIC50 8.9; human; PMID 36101495)
Approved drug: brimonidine (UK14304) (agonist, full agonist; pKi 6.4-8.7; human; PMID 9824686, 9605427, 9760042, 9227000, 36101495)
Approved drug: bromocriptine (agonist; pIC50 8.3; human; PMID 36101495)
Approved drug: bromocriptine (agonist; pKi 8.3; human; PMID 36101495)
Approved drug: clonidine (agonist; pIC50 8.2; human; PMID 36101495)
Approved drug: clonidine (agonist; pKi 6.7-9.2; human; PMID 9824686, 9605427, 9760042, 36101495)
Approved drug: dexmedetomidine (agonist; pIC50 9.3; human; PMID 36101495)
Approved drug: dexmedetomidine (agonist, partial agonist; pKi 7.6-9.6; human; PMID 9824686, 9605427, 9760042, 9227000, 36101495)
Approved drug: guanabenz (agonist; pKi 7.0-7.7; human; PMID 9605427, 36101495)
Approved drug: guanabenz (agonist; pIC50 7.4-8.4; human; PMID 36101495)
Approved drug: guanabenz (agonist; pIC50 7.4; human; PMID 36101495)
Approved drug: guanfacine (agonist; pIC50 8.0; human; PMID 36101495)
Approved drug: guanfacine (agonist, partial agonist; pKi 6.6-7.3; human; PMID 9605427, 9283709, 36101495)
Approved drug: lofexidine (agonist; pKi 8.4; human; PMID 22341244)
Approved drug: moxonidine (agonist; pIC50 7.5; human; PMID 36101495)
Approved drug: moxonidine (agonist; pKi 5.0; human; PMID 36101495)
Approved drug: naphazoline (agonist, partial agonist; pKi 7.0; human; PMID 36101495)
Approved drug: naphazoline (agonist, partial agonist; pIC50 7.8; human; PMID 36101495)
Approved drug: oxymetazoline (agonist, partial agonist; pIC50 8.4; human; PMID 36101495)
Approved drug: oxymetazoline (agonist, partial agonist, selective; pKi 7.3-8.6; human; PMID 9605427, 7996470, 9227000, 36101495)
Approved drug: pergolide (agonist, partial agonist; pKi 7.3; human; PMID 12388666)
Approved drug: tizanidine (agonist; pKi 6.0; human; PMID 36101495)
Approved drug: tizanidine (agonist; pIC50 7.6; human; PMID 36101495)
Approved drug: xylometazoline (agonist, partial agonist; pKi 7.6; human; PMID 36101495)
Approved drug: xylometazoline (agonist, partial agonist; pIC50 8.1; human; PMID 36101495)
Approved drug: atropine (antagonist; pKi 4.8; human; PMID 29860464)
Approved drug: bromocriptine (antagonist; pKi 8.0-8.3; human; PMID 12388666, 36101495)
Approved drug: cabergoline (antagonist; pKi 7.9; human; PMID 12388666)
Approved drug: chlorpromazine (antagonist; pKi 5.5-6.6; human; PMID 1353247, 7908642, 35224877)
Approved drug: lisuride (antagonist; pKi 9.0-10.3; human; PMID 10531390, 18403719, 35224877)
Approved drug: lurasidone (antagonist; pKi 6.7-7.4; human; PMID 20404009, 35224877)
Approved drug: mirtazapine (antagonist; pKi 6.8-7.1; human; PMID 15771415, 35224877)
Approved drug: mirtazapine (antagonist; pIC50 7.1; human; PMID 10636247)
Approved drug: phentolamine (antagonist; pKi 7.3-8.4; human; PMID 1353247, 7908642, 35224877)
Approved drug: prazosin (antagonist; pKi 5.3-6.5; human; PMID 1353247, 7908642, 35224877)
Approved drug: risperidone (antagonist; pKi 7.3; human; PMID 35224877)
Approved drug: terguride (antagonist; pKi 9.5; human; PMID 12388666)
Approved drug: tolazoline (antagonist; pKi 6.7; human; PMID 9605427)
Approved drug: yohimbine (antagonist, non-selective; pKi 8.4-8.7; human; PMID 7996470, 1353247, 7908642, 35224877)
[125I]p-iodoclonidine (agonist, partial agonist; pKd 8.8; human; PMID 8930173)
[3H]brimonidine (UK14304) (agonist; pKd 9.1; human; PMID 2865672)
[3H]clonidine (agonist, partial agonist; pKd 7.6; human; PMID 6259509)
[3H]clonidine (agonist, partial agonist; pKd 8.8; rat; PMID 6254785)
detomidine (agonist; pIC50 8.4; human; PMID 36101495)
detomidine (agonist; pKi 7.4; human; PMID 36101495)
medetomidine (agonist; pKi 7.5; human; PMID 36101495)
medetomidine (agonist; pIC50 9.4; human; PMID 36101495)
xylazine (agonist; pIC50 6.5; human; PMID 36101495)
xylazine (agonist, partial agonist; pKi 4.9-5.7; human; PMID 9605427, 36101495)
5-(N,N-hexamethylene)-amiloride (allosteric modulator, negative; pKd 2.5; human; PMID 1325028, 9584219)
C10 (homobivalent 4-aminoquinoline) (allosteric modulator, positive; pKi 7.5; human; PMID 32694911)
ethylisopropylamiloride (allosteric modulator, positive; pKd 1.8; human; PMID 1325028)
ARC-239 (antagonist; pKi 5.5-6.8; human; PMID 1353247, 7908642, 35224877)
BRL44408 (antagonist, selective; pKi 7.2-8.2; human; PMID 7996470, 2573535, 35224877)
JP1302 (antagonist; pKi 5.3; human; PMID 35224877)
MK-912 (antagonist; pKi 8.7; human; PMID 35224877)
RS79948 (antagonist; pKi 8.9; human; PMID 35224877)
RX821002 (antagonist; pKi 8.1-9.4; human; PMID 7996470, 35224877)
WB 4101 (antagonist; pKi 7.6-8.9; human; PMID 1353247, 7908642, 35224877)
[3H]MK-912 (antagonist; pKd 8.9; human; PMID 7996470)
[3H]RX821002 (antagonist; pKd 8.3-9.5; human; PMID 8819505, 7908642, 35224877)
[3H]rauwolscine (antagonist; pKd 8.6-9.5; human; PMID 8819505, 1353247, 35224877)
atipamezole (antagonist; pKi 8.5-8.7; human; PMID 35224877)
idazoxan (antagonist; pKi 7.2-8.0; human; PMID 35224877)
muscarinic toxin 3 (antagonist; pKi 8.3; human; PMID 29860464)
piribedil (antagonist; pKi 7.1; human; PMID 12388666)
rauwolscine (antagonist; pKi 8.4; human; PMID 7996470)
spiroxatrine (antagonist; pKi 7.0-7.3; human; PMID 7996470, 35224877)